MSL2: pathway-derived functional interactions
Reactome functional interaction network. Organism: Homo sapiens.

- MSL2 acts on [catalysis] H4C1.
- MSL2 is acted on by [expression control] E2F1.
- MSL2 is functionally linked, without direction, to [same complex] KAT8, MSL1, MSL3.